A biochemical reaction

[Equation]
Sorbitol 6-phosphate + H2O <=> D-Sorbitol + Orthophosphate

[Compounds]
* H2O (C00001, H2O)
* Orthophosphate (C00009, H3PO4)
* D-Sorbitol (C00794, C6H14O6)
* Sorbitol 6-phosphate (C01096, C6H15O9P)

[Substrate-product pairs]
* D-Sorbitol / Sorbitol 6-phosphate (RC00017)

This reaction is sorbitol-6-phosphate phosphohydrolase.
KEGG reaction R02866

[Enzymes]
* sorbitol-6-phosphatase (EC 3.1.3.50)

[Cross-references]
* RHEA: 24583
